Organism: Homo sapiens
Source: UniProt tissue, tissue

Members (4):
AP5M1, AURKC, HPR, UBP1

Category: Hep-G2